Ligand: Gzma
Organism: Mus musculus
Protein name: Granzyme A

Receptors in cell-cell communication lists:
F2r (Proteinase-activated receptor 1): listed by CellChatDB v2, LIANA mouse consensus, OmniPath ligrecextra; PARs signalling; secreted signaling; KEGG: mmu04080; stimulation
F2rl1 (Proteinase-activated receptor 2): listed by CellChatDB v2, LIANA mouse consensus, OmniPath ligrecextra; PARs signalling; secreted signaling; KEGG: mmu04080; stimulation
F2rl2 (Proteinase-activated receptor 3): listed by CellChatDB v2, LIANA mouse consensus, OmniPath ligrecextra; PARs signalling; secreted signaling; KEGG: mmu04080; stimulation
F2rl3 (Proteinase-activated receptor 4): listed by CellChatDB v2, LIANA mouse consensus, OmniPath ligrecextra; PARs signalling; secreted signaling; KEGG: mmu04080; stimulation
Pard3 (Partitioning defective 3 homolog): listed by CellChatDB v2, LIANA mouse consensus; PARs signalling; secreted signaling; KEGG: mmu04080
G3XA13: listed by OmniPath ligrecextra; stimulation